Trifluridine
organism not stated, Comparative Toxicogenomics Database, MeSH D014271

Trifluridine results in decreased activity of:
- TYMS (PMID 19816940)
